# CLEC14A
Organism: Homo sapiens
Protein name: C-type lectin domain family 14 member A

Ligands in cell-cell communication lists:
- MMRN2 (Multimerin-2): listed by ConnectomeDB2025, ICELLNET v2, LIANA consensus, NicheNet v2, connectomeDB2020; secreted ligand; PMID 28671670
- NCAM1 (Neural cell adhesion molecule 1): listed by Cellinker (via LIANA), NicheNet v2
- AGER (Advanced glycation end product-specific receptor): listed by Cellinker (via LIANA)
- IL20RA (Interleukin-20 receptor subunit alpha): listed by Cellinker (via LIANA)